Pathway figure: Soluble common gamma chain in autoimmune disease
Paper: The role of soluble common gamma chain in autoimmune disease. Byunghyuk Lee, et al. Anat Cell Biol. 2015 Mar;48(1):10-15. PMC4371176, F1
Automatic matches of the figure's words to Homo sapiens gene names (unchecked): FCGRT, STAT4, JAK1, STAT2, STAT3, STAT5A, STAT6, JAK3, STAT1, STAT5B

Caption: . Janus kinase (JAK)-signal transducers and activators of transcription (STAT) signaling pathway of gamma chain (γc) family cytokines. The trans-activation of JAKs after cytokine stimulation results in the phosphorylation of STATs, which then dimerize and translocate to the nucleus to activate gene transcription.
